hydrochlorothiazide-triamterene
Homo sapiens, Comparative Toxicogenomics Database, MeSH C020743

Effects on cell and tissue processes:
- hydrochlorothiazide-triamterene results in decreased glomerular filtration, in Kidney Glomerulus (PMID 6731169)
- hydrochlorothiazide-triamterene results in decreased regulation of blood pressure, in Cardiovascular System (PMID 6731169)
